Kanokoside C
KEGG compound C17430

[Properties]
* Formula: C27H42O17
* Exact mass: 638.2422
* Mol weight: 638.61

[Cross-references]
* PubChem: 96023780
* ChEBI: 81083
* KNApSAcK: C00010587
* J-GLOBAL: J508.044D
